GAPVD1 (GTPase activating protein and VPS9 domains 1)
Signalling relations curated in SPIKE. Organism: Homo sapiens.

Upstream: ATM regulates (effect not stated) GAPVD1 by phosphorylation [Matsuoka 2007, PMID 17525332]
Interacts with: YWHAZ [PMID 15161933]; YWHAB (Y2H) [PMID 15324660, 17145710]